Regulon: T-box(Tyr) regulon
Species: Paenibacillus sp. JDR-2
Database: RegPrecise 3
Biological process: Amino acid metabolism
Effector: Tyr-tRNA
Regulator family: RF00230
Regulog: T-box(Tyr) - Bacillales
Regulator type: RNA regulatory element
Size: 1 genes in 1 operons
Method: comparative genomics reconstruction; positions are relative to the first gene's start codon

Regulated operons:
- tyrS. Element: CTTATGCGGCGAAAG... at -289 (score 97). Genes: tyrS (Pjdr2_1515): Tyrosyl-tRNA synthetase (EC 6.1.1.1).
